Automatic matches of the figure's words to Homo sapiens gene names (unchecked): TH, COMT, DBH, PNMT

Caption: Catecholamine biosynthetic pathway within an adrenal chromaffin cell.Abbreviations: TYR, tyrosine; DOPA, dihydroxyphenylalanine; DA, dopamine; NA, noradrenaline; A, adrenaline; MTY, methoxytyramine; NMN, normetanephrine; MN, metanephrine; TH, tyrosine hydroxylase; AADC, aromatic amino acid decarboxylase; DBH, dopamine beta-hydroxylase; PNMT, phenylethanolamine N-methyltransferase; COMT, catechol-O-methyltransferase; VS, vesicular sequestration; VL, vesicular leakage.
Paper: Metabologenomics of Phaeochromocytoma and Paraganglioma: An Integrated Approach for Personalised Biochemical and Genetic Testing. Graeme Eisenhofer, et al. Clin Biochem Rev. 2017 Apr;38(2):69-100. PMC5759086, F3
Pathway figure: Metabologenomics of Phaeochromocytoma and Paraganglioma: An Integrated Approach for Personalised Biochemical and Genetic Testing
